Causal activity model. Organism: Xenopus tropicalis.

1. activity of ctnnd1 [mutant phenotype: PMID 32196547]
   is causally upstream of or within step 2 (anatomical structure development) [mutant phenotype: PMID 32196547]

2. anatomical structure development
   results in development of: mouth [PMID 32196547]

3. activity of ctnnd1 [mutant phenotype: PMID 32196547]
   is causally upstream of or within step 4 (cardiac muscle tissue morphogenesis) [mutant phenotype: PMID 32196547]

4. cardiac muscle tissue morphogenesis
   part of: heart development [PMID 32196547]

Gene products: ctnnd1

Model: Ctnnd1 in craniofacial and heart development in Xenopus